DGKQ (Homo sapiens): relations recorded in Comparative Toxicogenomics Database
Gene-to-gene relations here were derived automatically, often by joining two papers through a shared chemical. They need not mean that one gene acts on the other.

DGKQ has its expression controlled by NOG [PMID 27188386].
DGKQ is affected by 2-methylcholine [PMID 21179406]; Vanadium [PMID 19000753]; acrylamide [PMID 32763439]; caffeine [PMID 35688186]; disodium selenite [PMID 18175754]; dorsomorphin [PMID 27188386]; ozone [PMID 35430440]; p-chloromercuribenzoic acid [PMID 26272509, 27188386]; quercitrin [PMID 25193878]; trichostatin A [PMID 26272509, 27188386]; urethane [PMID 28818685]; valproic acid [PMID 23179753, 29154799].